MFF
Type: protein
Organism: Homo sapiens
Identifier: Q9GZY8
Protein name: Mitochondrial fission factor

Targets:
MFF up-regulates Mitochondrial_fission (phenotype) (indirect). PMID 33610749
MFF up-regulates the activity of DNM1L by relocalization. PMID 21149567